MNXR156212: CDP-ethanolamine: diacylglycerol ethanolamine phosphotransferase (20:5(5Z,8Z,11Z,14Z,17Z)/18:3(6Z,9Z,12Z))

Reaction: 1,2-Diacyl-sn-glycerol(20:5(5Z,8Z,11Z,14Z,17Z)/18:3(6Z,9Z,12Z)) (MNXM1091572) + CDP-ethanolamine (MNXM1103456) = Phosphatidylethanolamine(20:5(5Z,8Z,11Z,14Z,17Z)/18:3(6Z,9Z,12Z)) (MNXM1093906) + CMP (MNXM1103302)
Not balanced or not checked.

The same reaction in each source database:
- BiGG ETHAPT_EPA_GLNA_c (CDP-ethanolamine: diacylglycerol ethanolamine phosphotransferase (20:5(5Z,8Z,11Z,14Z,17Z)/18:3(6Z,9Z,12Z))): CMP C9H12N3O8P + H+ + Phosphatidylethanolamine(20:5(5Z,8Z,11Z,14Z,17Z)/18:3(6Z,9Z,12Z)) = CDPethanolamine C11H19N4O11P2 + 1,2-Diacyl-sn-glycerol(20:5(5Z,8Z,11Z,14Z,17Z)/18:3(6Z,9Z,12Z))
